alpha-Pinene-oxide (cpd01783) in ModelSEED biochemistry

formula C10H16O, charge 0, mass 152.0; SMILES CC1(C)C2CC3OC3(C)C1C2; InChIKey NQFUSWIGRKFAHK-UHFFFAOYSA-N

Synonyms: 2,3-epoxypinane; 2,7,7-trimethyl-3-oxatricyclo[4.1.1.0(2,4)]octane; 2-pinene oxide; alpha-pinene epoxide; alpha-pinene oxide

KEGG C02759; MetaCyc ALPHA-PINENE-OXIDE; ChEBI 29060; BiGG apnnox

Formed in:
- cis-2-Methyl-5-isopropylhexa-2,5-dienal => alpha-Pinene-oxide (rxn02837, EC 5.5.1.10)
- NADH + O2 + H+ + alpha-Pinene => H2O + NAD + alpha-Pinene-oxide (rxn04269, EC 1.14.13.-, 1.14.13..-)
- NADH + O2 + H+ + (+)-alpha-Pinene => H2O + NAD + alpha-Pinene-oxide (rxn15612, EC 1.14.13.-)
- NADH + O2 + H+ + alpha-Pinene => H2O + NAD + alpha-Pinene-oxide (rxn39713)